choline degradation III

Organisms with evidence: Oleidesulfovibrio alaskensis G20
Source: MetaCyc

Identifier: PWY-7167
Pathway class: Choline Degradation
Expected taxonomic range: Bacteria

Steps:
1. choline => trimethylamine + acetaldehyde (EC 4.3.99.4; RXN-13946)
   enzyme: choline trimethylamine-lyase, gene not recorded (protein choline trimethylamine-lyase monomer, active); inhibited by 3,3-dimethyl-1-butanol (competitive)
   enzyme: choline trimethylamine-lyase [Desulfovibrio alaskensis], encoded by cutC

Genes (1): cutC
